Dlg4-Gucy1a2 complex
Organism: Rattus norvegicus
Source: CORUM 5.0

Subunits:
- Dlg4
- Gucy1a2